Reaction: geranyl-diphosphate diphosphate-lyase (cyclizing, comphene-forming)
KEGG reaction R02011

Equation:
Geranyl diphosphate <=> Camphene + Diphosphate

Compounds:
  Diphosphate (C00013, H4P2O7)
  Geranyl diphosphate (C00341, C10H20O7P2)
  Camphene (C06076, C10H16)

Substrate-product pairs:
  Geranyl diphosphate / Camphene (RC02304)

Enzymes:
  (EC 4.2.3.-)

Comment:
  multi-step reaction
